Biosynthesis of cypemycin in Streptomyces sp. OH-4156

Organism: Streptomyces sp. OH-4156 (NCBI taxon 932694)
Biosynthetic class: ribosomal, RiPP (RiPP type Linaridin; precursor peptide cypA, core ATPATPTVAQFVIQGSTICLVC; thioether crosslink between residues 19 and 22)
Locus: HQ148718.1. Evidence linking the locus to the compound: Knock-out studies; Enzymatic assays; Heterologous expression; Gene expression correlated with compound production
Annotation: completeness complete, quality questionable.

Compounds
- cypemycin: C99H154N24O24S, 2095.1289 Da; SMILES CCC(C)C(NC(=O)C(NC(=O)C(CC1=CC=CC=C1)NC(=O)C(CCC(N)=O)NC(=O)C(C)NC(=O)C(NC(=O)C(\NC(=O)C1CCCN1C(=O)C(\NC(=O)C(C)NC(=O)C1CCCN1C(=O)C(\NC(=O)C(C)N(C)C)=C/C)=C/C)=C\C)C(C)C)C(C)C)C(=O)NC(CCC(N)=O)C(=O)NCC(=O)NC(CO)C(=O)N\C(=C/C)C(=O)NC(C(C)CC)C(=O)NC1CS\C=C/NC(=O)C(NC(=O)C(CC(C)C)NC1=O)C(C)C; bioactivity: antibacterial, cytotoxic; database ids npatlas:NPA012286

Paper reporting the cypemycin structure is not archived in PubMed:\nMinami Y, et al. (1994) Structure of cypemycin, a new peptide antibiotic. Tetrahedron Lett 35:8001-8004

Genes, in cluster order
- ADR72961.1 (1083 aa, - strand): putative regulatory protein. predicted role: regulatory
- cypA (ADR72962.1; 64 aa, + strand): cypemycin structural protein. predicted role: biosynthetic; domains cypemycin
- ADR72963.1 (584 aa, + strand): hypothetical protein. predicted role: biosynthetic, additional; domains Abhydrolase_6
- ADR72964.1 (186 aa, + strand): unknown. predicted role: biosynthetic; domains cypI
- cypD (ADR72965.1; 190 aa, + strand): HFCD family decarboxylase. role: tailoring (shown by knock-out; activity assay); domains Flavoprotein
- cypM (ADR72966.1; 245 aa, + strand): SAM-dependent methyltransferase. role: tailoring (shown by knock-out; activity assay)
- cypT (ADR72967.1; 210 aa, + strand): ABC transporter ATP binding subunit. role: transport (shown by knock-out; activity assay)
- cypP (ADR72968.1; 516 aa, + strand): putative transmembrane pore. role: transport (shown by knock-out; activity assay)
- ADR72969.1 (673 aa, + strand): DUF255 family protein

References: PMID 20805503, PMID 22841713, PMID 7802859